Molecular mechanisms underlying PA and histologically anaplastic PA
PI3K/AKT pathway alterations are associated with clinically aggressive and histologically anaplastic subsets of pilocytic astrocytoma. Erika F. Rodriguez, et al. Acta Neuropathol. ;121(3):407-420. PMC3417062, F7

Model of molecular mechanisms underlying PA and histologically anaplastic PA. RAS/BRAF/MEK pathway activation by various mechanisms is a key feature of sporadic PA and NF1 PA. Histologically anaplastic PA develop in addition hyperactivation of the PI3K/PTEN/AKT pathway and inactivation of cell cycle inhibitors such as p16 leading to increased proliferation

Candidate Homo sapiens genes, from OCR of the figure and alias matching: EGFR, NF1, BRAF, PTEN, RAF1
